ADAM30 (Homo sapiens): relations recorded in Comparative Toxicogenomics Database

ADAM30 is affected by Aflatoxin B2 alpha [PMID 30157460]; atrazine [PMID 22378314]; benzo[a]pyrene [PMID 27901495]; paracetamol [PMID 26690555]; permethrin [PMID 37047231].